Structural Plasticity of Dopaminergic Neurons Requires the Activation of the D3R-nAChR Heteromer and the PI3K-ERK1/2/Akt-Induced Expression of c-Fos and p70S6K Signaling Pathway
Structural Plasticity of Dopaminergic Neurons Requires the Activation of the D3R-nAChR Heteromer and the PI3K-ERK1/2/Akt-Induced Expression of c-Fos and p70S6K Signaling Pathway. Veronica Mutti, et al. Mol Neurobiol. 2022;59(4):2129-2149. PMC9016044, F8

The D3R-nAChR heteromer transductional signaling pathway in mesencephalic DA neurons. Representative cartoon showing differences in the main intracellular pathway associated with morphological remodeling and activated by the single protomers or by the D3R-nAChR heteromer in mesencephalic DA neurons

Possible Homo sapiens genes, matched automatically to the figure's text: PIK3CA, PIK3CB, PIK3CD, PIK3CG, PIK3R3, PIK3R4, PIK3R5, PIK3R6, PIK3R1, PIK3R2, FGFR3, CHRNA4, RPS6KB1, RPS6KB2, AKT1, AKT2, AKT3, FOS, MAPK3, MAPK1, CREB1, CREB3, CREB5, CREB3L1, CREB3L2, CREB3L3, CREB3L4, CREM, ATF1, ATF2
